Drug: Promethazine (JAN/INN)
KEGG drug D00494

Properties:
- Formula: C17H20N2S
- Exact mass: 284.1347
- Mol weight: 284.42

Efficacy:
- Antiallergic, H1 receptor antagonist

Targets:
- HRH1

Pathways of the targets:
- Calcium signaling pathway (hsa04020)
- Neuroactive ligand-receptor interaction (hsa04080)
- Inflammatory mediator regulation of TRP channels (hsa04750)

Metabolism:
- Enzyme: CYP2D6

Class:
- Anti-allergic agent
- DG01557  Histamine receptor antagonist
- DG01482  Histamine receptor H1 antagonist
- Metabolizing enzyme substrate
- DG01644  CYP2D6 substrate

Classification:
- Anatomical Therapeutic Chemical (ATC) classification > D DERMATOLOGICALS > D04 ANTIPRURITICS, INCL. ANTIHISTAMINES, ANESTHETICS, ETC. > D04A ANTIPRURITICS, INCL. ANTIHISTAMINES, ANESTHETICS, ETC. > D04AA Antihistamines for topical use > D04AA10 Promethazine
- Anatomical Therapeutic Chemical (ATC) classification > R RESPIRATORY SYSTEM > R06 ANTIHISTAMINES FOR SYSTEMIC USE > R06A ANTIHISTAMINES FOR SYSTEMIC USE > R06AD Phenothiazine derivatives > R06AD02 Promethazine
- Risk category of Japanese OTC drugs > Designated second-class OTC drugs > Inorganic and organic chemicals > Promethazine
- Risk category of Japanese OTC drugs > Second-class OTC drugs > Inorganic and organic chemicals > Promethazine
- Drug groups > Anti-allergic agent > DG01557  Histamine receptor antagonist > DG01482  Histamine receptor H1 antagonist > DG00385  Promethazine
- Drug groups > Metabolizing enzyme substrate > DG01644  CYP2D6 substrate > DG00385  Promethazine
- Target-based classification of drugs > G Protein-coupled receptors > Rhodopsin family > Histamine > HRH1
- Drug metabolizing enzymes and transporters [br08309.html] > Drug metabolizing enzymes

Comment:
- Phenothiazine derivative
- Same as: C07404
- ATC code: D04AA10 R06AD02
- Chemical structure group: DG00385
- Product (DG00385): D00480<JP/US> D03290<JP> D08768<JP>
- Product (mixture): D11852<US> D11853<US>

Cross-references:
- CAS: 60-87-7
- PubChem: 7847560
- ChEBI: 8461
- LigandBox: D00494
- J-GLOBAL: J4.809G
